Regulator: GCN5 (part 3 of 3)
Species: Saccharomyces cerevisiae S288C
Database: Saccharomyces Genome Database
Regulator gene: YGR252W, histone acetyltransferase GCN5

- LUG1 (YLR352W), Lug1p: chromatin immunoprecipitation-chip, cellular response to heat
- TAL1 (YLR354C), sedoheptulose-7-phosphate:D-glyceraldehyde-3-phosphate transaldolase TAL1: chromatin immunoprecipitation-chip, cellular response to heat
- GRX8 (YLR364W), glutathione-disulfide reductase GRX8: chromatin immunoprecipitation-chip, cellular response to heat
- RPS22B (YLR367W), 40S ribosomal protein uS8 RPS22B: chromatin immunoprecipitation-chip, cellular response to heat
- MDM30 (YLR368W), SCF ubiquitin ligase complex subunit MDM30: chromatin immunoprecipitation-chip, cellular response to heat
- ROM2 (YLR371W), Rho family guanine nucleotide exchange factor ROM2: chromatin immunoprecipitation-chip, cellular response to heat
- VID22 (YLR373C), Vid22p: chromatin immunoprecipitation-chip, cellular response to heat
- PSY3 (YLR376C), Psy3p: chromatin immunoprecipitation-chip, cellular response to heat
- FBP1 (YLR377C), fructose 1,6-bisphosphate 1-phosphatase: chromatin immunoprecipitation-chip, cellular response to heat
- SEC61 (YLR378C), translocon subunit SEC61: chromatin immunoprecipitation-chip, cellular response to heat
- ECM19 (YLR390W), Ecm19p: chromatin immunoprecipitation-chip, cellular response to heat
- CCW14 (YLR390W-A), Ccw14p: chromatin immunoprecipitation-chip, cellular response to heat
- ART10 (YLR392C), Art10p: chromatin immunoprecipitation-chip, cellular response to heat
- CST9 (YLR394W), SUMO ligase CST9: chromatin immunoprecipitation-chip, cellular response to heat
- DUS3 (YLR401C), tRNA dihydrouridine synthase DUS3: chromatin immunoprecipitation-chip, cellular response to heat
- DUS4 (YLR405W), tRNA dihydrouridine synthase: chromatin immunoprecipitation-chip, cellular response to heat
- RPL31B (YLR406C), 60S ribosomal protein eL31 RPL31B: chromatin immunoprecipitation-chip, cellular response to heat
- VPS36 (YLR417W), ESCRT-II subunit protein VPS36: chromatin immunoprecipitation-chip, cellular response to heat
- DCK1 (YLR422W), guanine nucleotide exchange factor DCK1: chromatin immunoprecipitation-chip, cellular response to heat
- IMD3 (YLR432W), IMP dehydrogenase IMD3: chromatin immunoprecipitation-chip, cellular response to heat
- GAB1 (YLR459W), GPI-anchor transamidase subunit GAB1: chromatin immunoprecipitation-chip, cellular response to heat
- YLR460C, uncharacterized protein: chromatin immunoprecipitation-chip, cellular response to heat
- YPT7 (YML001W), Rab family GTPase YPT7: chromatin immunoprecipitation-chip, cellular response to heat
- YML003W, uncharacterized protein: chromatin immunoprecipitation-chip, cellular response to heat
- GLO1 (YML004C), lactoylglutathione lyase GLO1: chromatin immunoprecipitation-chip, cellular response to heat
- YAP1 (YML007W), DNA-binding transcription factor YAP1: chromatin immunoprecipitation-chip, cellular response to heat
- RAD33 (YML011C), Rad33p: chromatin immunoprecipitation-chip, cellular response to heat
- UBX2 (YML013W), Ubx2p: chromatin immunoprecipitation-chip, cellular response to heat
- APT1 (YML022W), adenine phosphoribosyltransferase APT1: chromatin immunoprecipitation-chip, cellular response to heat
- AIM32 (YML050W), Aim32p: chromatin immunoprecipitation-chip, cellular response to heat
- GAL80 (YML051W), transcription regulator GAL80: chromatin immunoprecipitation-chip, cellular response to heat
- SUR7 (YML052W), Sur7p: chromatin immunoprecipitation-chip, cellular response to heat
- YML053C, uncharacterized protein: chromatin immunoprecipitation-chip, cellular response to heat
- YML054C-A, uncharacterized protein: chromatin immunoprecipitation-chip, cellular response to heat
- SML1 (YML058W), ribonucleotide reductase inhibiting protein SML1: chromatin immunoprecipitation-chip, cellular response to heat
- RPM2 (YML091C), ribonuclease P: chromatin immunoprecipitation-chip, cellular response to heat
- TSL1 (YML100W), trehalose 6-phosphate synthase/phosphatase complex subunit: chromatin immunoprecipitation-chip, cellular response to heat
- YML100W-A, uncharacterized protein: chromatin immunoprecipitation-chip, cellular response to heat
- CUE4 (YML101C), Cue4p: chromatin immunoprecipitation-chip, cellular response to heat
- NUP188 (YML103C), Nup188p: chromatin immunoprecipitation-chip, cellular response to heat
- MDM1 (YML104C), Mdm1p: chromatin immunoprecipitation-chip, cellular response to heat
- COQ5 (YML110C), 2-hexaprenyl-6-methoxy-1,4-benzoquinone methyltransferase: chromatin immunoprecipitation-chip, cellular response to heat
- RSC9 (YML127W), Rsc9p: chromatin immunoprecipitation-chip, cellular response to heat
- COX14 (YML129C), Cox14p: chromatin immunoprecipitation-chip, cellular response to heat
- ERO1 (YML130C), ER oxidoreductin: chromatin immunoprecipitation-chip, cellular response to heat
- YMR001C-A, uncharacterized protein: chromatin immunoprecipitation-chip, cellular response to heat
- MIX17 (YMR002W), Mix17p: chromatin immunoprecipitation-chip, cellular response to heat
- YMR013W-A: chromatin immunoprecipitation-chip, cellular response to heat
- ERG5 (YMR015C), C-22 sterol desaturase: chromatin immunoprecipitation-chip, cellular response to heat
- TAP42 (YMR028W), Tap42p: chromatin immunoprecipitation-chip, cellular response to heat
- YMR030W-A, uncharacterized protein: chromatin immunoprecipitation-chip, cellular response to heat
- HOF1 (YMR032W), formin-binding protein HOF1: chromatin immunoprecipitation-chip, cellular response to heat
- AEP1 (YMR064W), Aep1p: chromatin immunoprecipitation-chip, cellular response to heat
- NAT4 (YMR069W), N-terminal L-serine N(alpha)-acetyltransferase NatD: chromatin immunoprecipitation-chip, cellular response to heat
- SDD2 (YMR074C), Sdd2p: chromatin immunoprecipitation-chip, cellular response to heat
- SEG1 (YMR086W), Seg1p: chromatin immunoprecipitation-chip, cellular response to heat
- YTA12 (YMR089C), m-AAA protease subunit YTA12: chromatin immunoprecipitation-chip, cellular response to heat
- YMR090W, uncharacterized protein: chromatin immunoprecipitation-chip, cellular response to heat
- CTF13 (YMR094W), Ctf13p: chromatin immunoprecipitation-chip, cellular response to heat
- PGM2 (YMR105C), phosphoglucomutase PGM2: chromatin immunoprecipitation-chip, cellular response to heat
- ASI1 (YMR119W), putative ubiquitin-protein ligase ASI1: chromatin immunoprecipitation-chip, cellular response to heat
- RPL15B (YMR121C), 60S ribosomal protein eL15 RPL15B: chromatin immunoprecipitation-chip, cellular response to heat
- NCW1 (YMR122W-A), Ncw1p: chromatin immunoprecipitation-chip, cellular response to heat
- POM152 (YMR129W), Pom152p: chromatin immunoprecipitation-chip, cellular response to heat
- RRB1 (YMR131C), ribosome biosynthesis protein RRB1: chromatin immunoprecipitation-chip, cellular response to heat
- CIN4 (YMR138W), Arf family GTPase CIN4: chromatin immunoprecipitation-chip, cellular response to heat
- TIF34 (YMR146C), translation initiation factor eIF3 subunit i: chromatin immunoprecipitation-chip, cellular response to heat
- YMR155W, uncharacterized protein: chromatin immunoprecipitation-chip, cellular response to heat
- HLJ1 (YMR161W), type I HSP40 co-chaperone HLJ1: chromatin immunoprecipitation-chip, cellular response to heat
- CEP3 (YMR168C), Cep3p: chromatin immunoprecipitation-chip, cellular response to heat
- ALD3 (YMR169C), aldehyde dehydrogenase (NAD(+)) ALD3: chromatin immunoprecipitation-chip, cellular response to heat
- HSC82 (YMR186W), Hsp90 family chaperone HSC82: chromatin immunoprecipitation-chip, cellular response to heat
- MRPS17 (YMR188C), mitochondrial 37S ribosomal protein uS17m MRPS17: chromatin immunoprecipitation-chip, cellular response to heat
- GYL1 (YMR192W), Gyl1p: chromatin immunoprecipitation-chip, cellular response to heat
- ICY1 (YMR195W), Icy1p: chromatin immunoprecipitation-chip, cellular response to heat
- PFK2 (YMR205C), 6-phosphofructokinase subunit beta: chromatin immunoprecipitation-chip, cellular response to heat
- ERG12 (YMR208W), mevalonate kinase: chromatin immunoprecipitation-chip, cellular response to heat
- MGL2 (YMR210W), putative carboxylic ester hydrolase: chromatin immunoprecipitation-chip, cellular response to heat
- MRPL44 (YMR225C), mitochondrial 54S ribosomal protein mL53 MRPL44: chromatin immunoprecipitation-chip, cellular response to heat
- YMR247W-A, uncharacterized protein: chromatin immunoprecipitation-chip, cellular response to heat
- GAD1 (YMR250W), glutamate decarboxylase GAD1: chromatin immunoprecipitation-chip, cellular response to heat
- HOR7 (YMR251W-A), Hor7p: chromatin immunoprecipitation-chip, cellular response to heat
- YMR253C, uncharacterized protein: chromatin immunoprecipitation-chip, cellular response to heat
- SCS7 (YMR272C), fatty acid alpha-hydroxylase: chromatin immunoprecipitation-chip, cellular response to heat
- BUL1 (YMR275C), ubiquitin-ubiquitin ligase BUL1: chromatin immunoprecipitation-chip, cellular response to heat
- DSK2 (YMR276W), ubiquitin domain-containing protein DSK2: chromatin immunoprecipitation-chip, cellular response to heat
- PRC1 (YMR297W), carboxypeptidase C PRC1: chromatin immunoprecipitation-chip, cellular response to heat
- LIP1 (YMR298W), sphingosine N-acyltransferase subunit LIP1: chromatin immunoprecipitation-chip, cellular response to heat
- DYN3 (YMR299C), dynein light intermediate chain: chromatin immunoprecipitation-chip, cellular response to heat
- YME2 (YMR302C), Yme2p: chromatin immunoprecipitation-chip, cellular response to heat
- GLC8 (YMR311C), PP1-complex regulatory subunit GLC8: chromatin immunoprecipitation-chip, cellular response to heat
- PRE5 (YMR314W), proteasome core particle subunit alpha 6: chromatin immunoprecipitation-chip, cellular response to heat
- YMR315W, uncharacterized protein: chromatin immunoprecipitation-chip, cellular response to heat
- YMR315W-A, uncharacterized protein: chromatin immunoprecipitation-chip, cellular response to heat
- DIA1 (YMR316W), Dia1p: chromatin immunoprecipitation-chip, cellular response to heat
- MRP7 (YNL005C), mitochondrial 54S ribosomal protein bL27m MRP7: chromatin immunoprecipitation-chip, cellular response to heat
- LST8 (YNL006W), TOR complex subunit LST8: chromatin immunoprecipitation-chip, cellular response to heat
- PYP1 (YNL010W), putative phosphoric monoester hydrolase: chromatin immunoprecipitation-chip, cellular response to heat
- NCE103 (YNL036W), carbonate dehydratase NCE103: chromatin immunoprecipitation-chip, cellular response to heat
- APJ1 (YNL077W), Apj1p: chromatin immunoprecipitation-chip, cellular response to heat
- EOS1 (YNL080C), Eos1p: chromatin immunoprecipitation-chip, cellular response to heat
- RAS2 (YNL098C), Ras family GTPase RAS2: chromatin immunoprecipitation-chip, cellular response to heat
- NOP15 (YNL110C), rRNA-binding ribosome biosynthesis protein NOP15: chromatin immunoprecipitation-chip, cellular response to heat
- DMA2 (YNL116W), ubiquitin-conjugating protein DMA2: chromatin immunoprecipitation-chip, cellular response to heat
- MLS1 (YNL117W), malate synthase MLS1: chromatin immunoprecipitation-chip, cellular response to heat
- MRP35 (YNL122C), mitochondrial 54S ribosomal protein bL35m MRP35: chromatin immunoprecipitation-chip, cellular response to heat
- CPT1 (YNL130C), diacylglycerol cholinephosphotransferase: chromatin immunoprecipitation-chip, cellular response to heat
- FYV6 (YNL133C), Fyv6p: chromatin immunoprecipitation-chip, cellular response to heat
- FPR1 (YNL135C), peptidylprolyl isomerase FPR1: chromatin immunoprecipitation-chip, cellular response to heat
- NAM9 (YNL137C), mitochondrial 37S ribosomal protein uS4m NAM9: chromatin immunoprecipitation-chip, cellular response to heat
- YSF3 (YNL138W-A), U2 snRNP complex subunit YSF3: chromatin immunoprecipitation-chip, cellular response to heat
- PGA2 (YNL149C), Pga2p: chromatin immunoprecipitation-chip, cellular response to heat
- PSD1 (YNL169C), phosphatidylserine decarboxylase 1: chromatin immunoprecipitation-chip, cellular response to heat
- TDA7 (YNL176C), Tda7p: chromatin immunoprecipitation-chip, cellular response to heat
- NPR1 (YNL183C), serine/threonine protein kinase NPR1: chromatin immunoprecipitation-chip, cellular response to heat
- GCR2 (YNL199C), Gcr2p: chromatin immunoprecipitation-chip, cellular response to heat
- RRG9 (YNL213C), mitochondrial ribosome assembly protein RRG9: chromatin immunoprecipitation-chip, cellular response to heat
- ELA1 (YNL230C), elongin A: chromatin immunoprecipitation-chip, cellular response to heat
- PDR16 (YNL231C), phosphatidylinositol transporter: chromatin immunoprecipitation-chip, cellular response to heat
- NRD1 (YNL251C), Nrd1 complex RNA-binding subunit: chromatin immunoprecipitation-chip, cellular response to heat
- ATX1 (YNL259C), copper metallochaperone ATX1: chromatin immunoprecipitation-chip, cellular response to heat
- PIK1 (YNL267W), 1-phosphatidylinositol 4-kinase: chromatin immunoprecipitation-chip, cellular response to heat
- HCH1 (YNL281W), Hch1p: chromatin immunoprecipitation-chip, cellular response to heat
- POP3 (YNL282W), Pop3p: chromatin immunoprecipitation-chip, cellular response to heat
- MID1 (YNL291C), Mid1p: chromatin immunoprecipitation-chip, cellular response to heat
- RIM21 (YNL294C), Rim21p: chromatin immunoprecipitation-chip, cellular response to heat
- ATP11 (YNL315C), Atp11p: chromatin immunoprecipitation-chip, cellular response to heat
- PHA2 (YNL316C), prephenate dehydratase PHA2: chromatin immunoprecipitation-chip, cellular response to heat
- EGT2 (YNL327W), Egt2p: chromatin immunoprecipitation-chip, cellular response to heat
- MDJ2 (YNL328C), Mdj2p: chromatin immunoprecipitation-chip, cellular response to heat
- RPD3 (YNL330C), histone deacetylase RPD3: chromatin immunoprecipitation-chip, cellular response to heat
- COS1 (YNL336W), Cos1p: chromatin immunoprecipitation-chip, cellular response to heat
- CIT1 (YNR001C), citrate (Si)-synthase CIT1: chromatin immunoprecipitation-chip, cellular response to heat
- ATO2 (YNR002C), putative ammonium permease ATO2: chromatin immunoprecipitation-chip, cellular response to heat
- ACC1 (YNR016C), acetyl-CoA carboxylase ACC1: chromatin immunoprecipitation-chip, cellular response to heat
- ARE2 (YNR019W), sterol acyltransferase: chromatin immunoprecipitation-chip, cellular response to heat
- ALG12 (YNR030W), dolichyl-P-Man:Man(7)GlcNAc(2)-PP-dolichol alpha-1,6-mannosyltransferase: chromatin immunoprecipitation-chip, cellular response to heat
- SSK2 (YNR031C), mitogen-activated protein kinase kinase kinase SSK2: chromatin immunoprecipitation-chip, cellular response to heat
- PPG1 (YNR032W), putative serine/threonine-protein kinase PPG1: chromatin immunoprecipitation-chip, cellular response to heat
- SOL1 (YNR034W), Sol1p: chromatin immunoprecipitation-chip, cellular response to heat
- EGO4 (YNR034W-A), Ego4p: chromatin immunoprecipitation-chip, cellular response to heat
- MRX15 (YNR040W), Mrx15p: chromatin immunoprecipitation-chip, cellular response to heat
- LYS9 (YNR050C), saccharopine dehydrogenase (NADP+, L-glutamate-forming): chromatin immunoprecipitation-chip, cellular response to heat
- BIO4 (YNR057C), dethiobiotin synthase: chromatin immunoprecipitation-chip, cellular response to heat
- BIO3 (YNR058W), adenosylmethionine-8-amino-7-oxononanoate transaminase: chromatin immunoprecipitation-chip, cellular response to heat
- DSE4 (YNR067C), endo-1,3(4)-beta-glucanase: chromatin immunoprecipitation-chip, cellular response to heat
- BSC5 (YNR069C), Bsc5p: chromatin immunoprecipitation-chip, cellular response to heat
- HTZ1 (YOL012C), histone H2AZ: chromatin immunoprecipitation-chip, cellular response to heat
- TAT2 (YOL020W), aromatic amino acid transmembrane transporter TAT2: chromatin immunoprecipitation-chip, cellular response to heat
- MIM1 (YOL026C), Mim1p: chromatin immunoprecipitation-chip, cellular response to heat
- PSK2 (YOL045W), serine/threonine protein kinase PSK2: chromatin immunoprecipitation-chip, cellular response to heat
- GSH2 (YOL049W), glutathione synthase: chromatin immunoprecipitation-chip, cellular response to heat
- MAM3 (YOL060C), Mam3p: chromatin immunoprecipitation-chip, cellular response to heat
- PRS5 (YOL061W), ribose phosphate diphosphokinase subunit PRS5: chromatin immunoprecipitation-chip, cellular response to heat
- RTG1 (YOL067C), Rtg1p: chromatin immunoprecipitation-chip, cellular response to heat
- HST1 (YOL068C), histone deacetylase HST1: chromatin immunoprecipitation-chip, cellular response to heat
- ADH1 (YOL086C), alcohol dehydrogenase ADH1: chromatin immunoprecipitation-chip, cellular response to heat
- PTH4 (YOL114C), Pth4p: chromatin immunoprecipitation-chip, cellular response to heat
- MCH4 (YOL119C), Mch4p: chromatin immunoprecipitation-chip, cellular response to heat
- ALR1 (YOL130W), Mg(2+) transporter ALR1: chromatin immunoprecipitation-chip, cellular response to heat
- RRP40 (YOL142W), exosome non-catalytic core subunit RRP40: chromatin immunoprecipitation-chip, cellular response to heat
- SPT20 (YOL148C), Spt20p: chromatin immunoprecipitation-chip, cellular response to heat
- AAD15 (YOL165C), putative aryl-alcohol dehydrogenase: chromatin immunoprecipitation-chip, cellular response to heat
- YSP3 (YOR003W), putative subtilisin-like protease YSP3: chromatin immunoprecipitation-chip, cellular response to heat
- TSR3 (YOR006C), ribosome biogenesis protein TSR3: chromatin immunoprecipitation-chip, cellular response to heat
- SGT2 (YOR007C), Sgt2p: chromatin immunoprecipitation-chip, cellular response to heat
- MCO10 (YOR020W-A), Mco10p: chromatin immunoprecipitation-chip, cellular response to heat
- HST3 (YOR025W), NAD-dependent histone deacetylase HST3: chromatin immunoprecipitation-chip, cellular response to heat
- YOR032W-A, uncharacterized protein: chromatin immunoprecipitation-chip, cellular response to heat
- AKR2 (YOR034C), putative palmitoyltransferase AKR2: chromatin immunoprecipitation-chip, cellular response to heat
- RAT1 (YOR048C), ssRNA exonuclease RAT1: chromatin immunoprecipitation-chip, cellular response to heat
- SGT1 (YOR057W), co-chaperone SGT1: chromatin immunoprecipitation-chip, cellular response to heat
- YNG1 (YOR064C), Yng1p: chromatin immunoprecipitation-chip, cellular response to heat
- VAM10 (YOR068C), Vam10p: chromatin immunoprecipitation-chip, cellular response to heat
- LEU9 (YOR108W), 2-isopropylmalate synthase LEU9: chromatin immunoprecipitation-chip, cellular response to heat
- RPT5 (YOR117W), proteasome regulatory particle base subunit RPT5: chromatin immunoprecipitation-chip, cellular response to heat
- RTC5 (YOR118W), Rtc5p: chromatin immunoprecipitation-chip, cellular response to heat
- GCY1 (YOR120W), glycerol 2-dehydrogenase (NADP(+)) GCY1: chromatin immunoprecipitation-chip, cellular response to heat
- EFT1 (YOR133W), elongation factor 2: chromatin immunoprecipitation-chip, cellular response to heat
- RUP1 (YOR138C), Rup1p: chromatin immunoprecipitation-chip, cellular response to heat
- ARP8 (YOR141C), Arp8p: chromatin immunoprecipitation-chip, cellular response to heat
- PDR5 (YOR153W), ATP-binding cassette multidrug transporter PDR5: chromatin immunoprecipitation-chip, cellular response to heat
- YRR1 (YOR162C), Yrr1p: chromatin immunoprecipitation-chip, cellular response to heat
- GSP2 (YOR185C), Ran GTPase GSP2: chromatin immunoprecipitation-chip, cellular response to heat
- YOR186W, uncharacterized protein: chromatin immunoprecipitation-chip, cellular response to heat
- TOA1 (YOR194C), transcription initiation factor IIA large subunit: chromatin immunoprecipitation-chip, cellular response to heat
- BFR1 (YOR198C), Bfr1p: chromatin immunoprecipitation-chip, cellular response to heat
- DED1 (YOR204W), DEAD-box ATP-dependent RNA helicase DED1: chromatin immunoprecipitation-chip, cellular response to heat
- PTP2 (YOR208W), tyrosine protein phosphatase PTP2: chromatin immunoprecipitation-chip, cellular response to heat
- NPT1 (YOR209C), nicotinate phosphoribosyltransferase: chromatin immunoprecipitation-chip, cellular response to heat
- RPB10 (YOR210W), DNA-directed RNA polymerase core subunit RPB10: chromatin immunoprecipitation-chip, cellular response to heat
- SAS5 (YOR213C), Sas5p: chromatin immunoprecipitation-chip, cellular response to heat
- RPB8 (YOR224C), DNA-directed RNA polymerase core subunit RPB8: chromatin immunoprecipitation-chip, cellular response to heat
- ISU2 (YOR226C), putative iron-binding protein ISU2: chromatin immunoprecipitation-chip, cellular response to heat
- MKK1 (YOR231W), mitogen-activated protein kinase kinase MKK1: chromatin immunoprecipitation-chip, cellular response to heat
- MGE1 (YOR232W), mitochondrial nucleotide exchange factor MGE1: chromatin immunoprecipitation-chip, cellular response to heat
- DFR1 (YOR236W), dihydrofolate reductase: chromatin immunoprecipitation-chip, cellular response to heat
- SSP2 (YOR242C), Ssp2p: chromatin immunoprecipitation-chip, cellular response to heat
- GCD1 (YOR260W), translation initiation factor eIF2B subunit gamma: chromatin immunoprecipitation-chip, cellular response to heat
- RBL2 (YOR265W), Rbl2p: chromatin immunoprecipitation-chip, cellular response to heat
- HRK1 (YOR267C), putative serine/threonine protein kinase HRK1: chromatin immunoprecipitation-chip, cellular response to heat
- YOR268C, uncharacterized protein: chromatin immunoprecipitation-chip, cellular response to heat
- FSH3 (YOR280C), putative serine hydrolase: chromatin immunoprecipitation-chip, cellular response to heat
- YOR289W, uncharacterized protein: chromatin immunoprecipitation-chip, cellular response to heat
- MBF1 (YOR298C-A), multiprotein-bridging factor 1: chromatin immunoprecipitation-chip, cellular response to heat
- BUD7 (YOR299W), exomer complex subunit: chromatin immunoprecipitation-chip, cellular response to heat
- YOR302W, uncharacterized protein: chromatin immunoprecipitation-chip, cellular response to heat
- BIL1 (YOR304C-A), Bil1p: chromatin immunoprecipitation-chip, cellular response to heat
- ISW2 (YOR304W), DNA translocase: chromatin immunoprecipitation-chip, cellular response to heat
- FAA1 (YOR317W), long-chain fatty acid-CoA ligase FAA1: chromatin immunoprecipitation-chip, cellular response to heat
- LDB19 (YOR322C), Ldb19p: chromatin immunoprecipitation-chip, cellular response to heat
- ALA1 (YOR335C), alanine--tRNA ligase: chromatin immunoprecipitation-chip, cellular response to heat
- PRE10 (YOR362C), proteasome core particle subunit alpha 7: chromatin immunoprecipitation-chip, cellular response to heat
- LSP1 (YPL004C), lipid-binding protein LSP1: chromatin immunoprecipitation-chip, cellular response to heat
- TAF3 (YPL011C), Taf3p: chromatin immunoprecipitation-chip, cellular response to heat
- HST2 (YPL015C), histone deacetylase HST2: chromatin immunoprecipitation-chip, cellular response to heat
- ERG10 (YPL028W), acetyl-CoA C-acetyltransferase: chromatin immunoprecipitation-chip, cellular response to heat
- SUV3 (YPL029W), ATP-dependent RNA helicase SUV3: chromatin immunoprecipitation-chip, cellular response to heat
- SVL3 (YPL032C), Svl3p: chromatin immunoprecipitation-chip, cellular response to heat
- EGD1 (YPL037C), Egd1p: chromatin immunoprecipitation-chip, cellular response to heat
- YPL038W-A, uncharacterized protein: chromatin immunoprecipitation-chip, cellular response to heat
- SGF11 (YPL047W), SAGA histone acetyltransferase complex subunit SGF11: chromatin immunoprecipitation-chip, cellular response to heat
- ALD6 (YPL061W), aldehyde dehydrogenase (NADP(+)) ALD6: chromatin immunoprecipitation-chip, cellular response to heat
- VPS28 (YPL065W), ESCRT-I subunit protein VPS28: chromatin immunoprecipitation-chip, cellular response to heat
- RGL1 (YPL066W), Rgl1p: chromatin immunoprecipitation-chip, cellular response to heat
- YPL068C, uncharacterized protein: chromatin immunoprecipitation-chip, cellular response to heat
- GCR1 (YPL075W), transcription regulator GCR1: chromatin immunoprecipitation-chip, cellular response to heat
- RPL21B (YPL079W), 60S ribosomal protein eL21 RPL21B: chromatin immunoprecipitation-chip, cellular response to heat
- RLM1 (YPL089C), Rlm1p: chromatin immunoprecipitation-chip, cellular response to heat
- EEB1 (YPL095C), medium-chain fatty acid ethyl ester synthase/esterase: chromatin immunoprecipitation-chip, cellular response to heat
- ELP4 (YPL101W), Elongator subunit ELP4: chromatin immunoprecipitation-chip, cellular response to heat
- SSE1 (YPL106C), adenyl-nucleotide exchange factor SSE1: chromatin immunoprecipitation-chip, cellular response to heat
- DPC25 (YPL107W), Dpc25p: chromatin immunoprecipitation-chip, cellular response to heat
- CAR1 (YPL111W), arginase: chromatin immunoprecipitation-chip, cellular response to heat
- COX11 (YPL132W), Cox11p: chromatin immunoprecipitation-chip, cellular response to heat
- GIP3 (YPL137C), protein phosphatase regulator GIP3: chromatin immunoprecipitation-chip, cellular response to heat
- NOP53 (YPL146C), Nop53p: chromatin immunoprecipitation-chip, cellular response to heat
- CDC60 (YPL160W), leucine--tRNA ligase CDC60: chromatin immunoprecipitation-chip, cellular response to heat
- NIP100 (YPL174C), Nip100p: chromatin immunoprecipitation-chip, cellular response to heat
- TRE1 (YPL176C), Tre1p: chromatin immunoprecipitation-chip, cellular response to heat
- CUP9 (YPL177C), Cup9p: chromatin immunoprecipitation-chip, cellular response to heat
- RTC6 (YPL183W-A), mitochondrial 54S ribosomal protein bL36m RTC6: chromatin immunoprecipitation-chip, cellular response to heat
- COA2 (YPL189C-A), Coa2p: chromatin immunoprecipitation-chip, cellular response to heat
- MIY2 (YPL191C), ubiquitinyl hydrolase 1: chromatin immunoprecipitation-chip, cellular response to heat
- YIG1 (YPL201C), Yig1p: chromatin immunoprecipitation-chip, cellular response to heat
- PGC1 (YPL206C), phosphatidylglycerol phospholipase: chromatin immunoprecipitation-chip, cellular response to heat
- TYW1 (YPL207W), putative tRNA 4-demethylwyosine synthase: chromatin immunoprecipitation-chip, cellular response to heat
- NIP7 (YPL211W), ribosome biosynthesis protein NIP7: chromatin immunoprecipitation-chip, cellular response to heat
- GRE1 (YPL223C), Gre1p: chromatin immunoprecipitation-chip, cellular response to heat
- MMT2 (YPL224C), Mmt2p: chromatin immunoprecipitation-chip, cellular response to heat
- ALG5 (YPL227C), dolichyl-phosphate beta-glucosyltransferase: chromatin immunoprecipitation-chip, cellular response to heat
- YAR1 (YPL239W), Yar1p: chromatin immunoprecipitation-chip, cellular response to heat
- HSP82 (YPL240C), Hsp90 family chaperone HSP82: chromatin immunoprecipitation-chip, cellular response to heat
- HUT1 (YPL244C), UDP-galactose transporter HUT1: chromatin immunoprecipitation-chip, cellular response to heat
- YPL247C, uncharacterized protein: chromatin immunoprecipitation-chip, cellular response to heat
- GYP5 (YPL249C), GTPase-activating protein GYP5: chromatin immunoprecipitation-chip, cellular response to heat
- ATG41 (YPL250C), Atg41p: chromatin immunoprecipitation-chip, cellular response to heat
- YPL257W, uncharacterized protein: chromatin immunoprecipitation-chip, cellular response to heat
- DIP5 (YPL265W), dicarboxylic amino acid permease: chromatin immunoprecipitation-chip, cellular response to heat
- KAR9 (YPL269W), Kar9p: chromatin immunoprecipitation-chip, cellular response to heat
- SAM4 (YPL273W), S-adenosylmethionine-homocysteine S-methyltransferase SAM4: chromatin immunoprecipitation-chip, cellular response to heat
- YPL277C, uncharacterized protein: chromatin immunoprecipitation-chip, cellular response to heat
- YPR015C, uncharacterized protein: chromatin immunoprecipitation-chip, cellular response to heat
- ATP20 (YPR020W), F1F0 ATP synthase subunit g: chromatin immunoprecipitation-chip, cellular response to heat
- EAF3 (YPR023C), Eaf3p: chromatin immunoprecipitation-chip, cellular response to heat
- TAH18 (YPR048W), NAPDH-dependent diflavin reductase: chromatin immunoprecipitation-chip, cellular response to heat
- SMK1 (YPR054W), mitogen-activated protein kinase SMK1: chromatin immunoprecipitation-chip, cellular response to heat
- SEC8 (YPR055W), exocyst subunit SEC8: chromatin immunoprecipitation-chip, cellular response to heat
- YPR063C, uncharacterized protein: chromatin immunoprecipitation-chip, cellular response to heat
- TKL1 (YPR074C), transketolase TKL1: chromatin immunoprecipitation-chip, cellular response to heat
- MRL1 (YPR079W), Mrl1p: chromatin immunoprecipitation-chip, cellular response to heat
- TEF1 (YPR080W), translation elongation factor EF-1 alpha: chromatin immunoprecipitation-chip, cellular response to heat
- DIB1 (YPR082C), U4/U6-U5 snRNP complex subunit DIB1: chromatin immunoprecipitation-chip, cellular response to heat
- YPR084W, uncharacterized protein: chromatin immunoprecipitation-chip, cellular response to heat
- YPR089W, uncharacterized protein: chromatin immunoprecipitation-chip, cellular response to heat
- NVJ2 (YPR091C), Nvj2p: chromatin immunoprecipitation-chip, cellular response to heat
- TOM5 (YPR133W-A), Tom5p: chromatin immunoprecipitation-chip, cellular response to heat
- YPR147C, bifunctional triacylglycerol lipase/ester hydrolase: chromatin immunoprecipitation-chip, cellular response to heat
- MAY24 (YPR153W), May24p: chromatin immunoprecipitation-chip, cellular response to heat
- PIN3 (YPR154W), Pin3p: chromatin immunoprecipitation-chip, cellular response to heat
- CUR1 (YPR158W), Cur1p: chromatin immunoprecipitation-chip, cellular response to heat
- RHO1 (YPR165W), Rho family GTPase RHO1: chromatin immunoprecipitation-chip, cellular response to heat
- DPB2 (YPR175W), DNA polymerase epsilon noncatalytic subunit: chromatin immunoprecipitation-chip, cellular response to heat
- GDB1 (YPR184W), bifunctional 4-alpha-glucanotransferase/amylo-alpha-1,6-glucosidase: chromatin immunoprecipitation-chip, cellular response to heat
- RPC82 (YPR190C), DNA-directed RNA polymerase III subunit C82: chromatin immunoprecipitation-chip, cellular response to heat
- AQY1 (YPR192W), Aqy1p: chromatin immunoprecipitation-chip, cellular response to heat
